MNXR179692: R_V0007

Reaction: nicotinamide (MNXM216) = Nicotinamide_biomass (MNXM588099)
Not balanced or not checked.
Compounds:
- nicotinamide (MNXM216; chebi:17154), C6H6N2O, charge 0, SMILES NC(=O)C1=CC=CN=C1
- Nicotinamide_biomass (MNXM588099; seedM:cpd29818)

The same reaction in each source database:
- ModelSEED rxn31152 (R_V0007): Nicotinamide = Nicotinamide_biomass
